BTG1: innate immunity interactions
Curated in InnateDB. Organism: Homo sapiens.

- NME2 physically associates with BTG1 promoter (physical association; BTG1 DNA). chromatin immunoprecipitation assay, epithelial cell of lung, lung adenocarcinoma cell line, PMID 25249619